Caption: IPostC significantly protects hearts against I/R injury, but its molecular mechanisms remain poorly understood. The hypothesis: IPostC regulates uncoupled nNOS and the nNOS/AMPK/PGC-1α axis to decrease oxidative stress and improves SR function by increasing PLB phosphorylation via a nNOS-mediated pathway to decreased intracellular Ca2+ overload, which protects hearts against I/R injury. Considering that the effects of nNOS are closely associated with myocardial I/R injury, nNOS may thus be a promising future therapeutic target for ischemic heart disease
Paper: Ischemic postconditioning protects the heart against ischemia–reperfusion injury via neuronal nitric oxide synthase in the sarcoplasmic reticulum and mitochondria. L Hu, et al. Cell Death Dis. 2016 May;7(5):e2222. PMC4917647, F8
Pathway figure: IPostC significantly protects hearts against I/R injury, but its molecular mechanisms remain poorly understood
